MNXR132509: reaction in the MetaNetX namespace

Reaction: Receptor-ligand complex (MNXM162321) = Receptor (MNXM162865) + Ceruloplasmin (MNXM167406)
Not balanced or not checked.
Compounds:
- Receptor-ligand complex (MNXM162321; sabiorkM:29033)
- Receptor (MNXM162865; sabiorkM:29034)
- Ceruloplasmin (MNXM167406; sabiorkM:29668)

The same reaction in each source database:
- SABIO-RK 13972: Receptor + Ceruloplasmin = Receptor-ligand complex
